Reaction: glycine (MNXM29) + L-methionine (MNXM738804) + L-arginine (MNXM739527) = Methionyl-Glycyl-Arginine (MNXM744796) + 2 H2O (WATER)
Mass and charge balanced.
Compounds:
- glycine (MNXM29; chebi:57305), C2H5NO2, charge 0, SMILES [NH3+]CC(=O)[O-]
- L-methionine (MNXM738804; chebi:57844), C5H11NO2S, charge 0, SMILES CSCC[C@H]([NH3+])C(=O)[O-]
- L-arginine (MNXM739527; chebi:32682), C6H15N4O2, charge 1, SMILES NC(=[NH2+])NCCC[C@H]([NH3+])C(=O)[O-]
- Methionyl-Glycyl-Arginine (MNXM744796; biggM:metglyarg), C13H27N6O4S, charge 1, SMILES CSCC[C@@H](N)C(=O)NCC(=O)N[C@H](CCCNC(N)=[NH2+])C(=O)O
- H2O (WATER; mnx:WATER), H2O, charge 0, SMILES [H]O[H]

The same reaction in each source database:
- BiGG: L-Arginine + Glycine + L-Methionine = 2 H2O H2O + Methionyl-Glycyl-Arginine
- VMH: 2 Water + Methionyl-Glycyl-Arginine => Glycine + L-arginine + L-methionine

Names: Metabolism (Formation/Degradation) of MetGlyArg

Source identifiers: BiGG METGLYARGr, VMH METGLYARGr
MetaNetX MNXR159595
